Activate, presynaptic neuron 2
Key event 1360, AOP-Wiki

Level of organisation: Molecular
Downstream events: Increase, GABA

Part of:
- Molecular events lead to epilepsy (AOP 215, as key event)